Zswim2 (zinc finger SWIM-type containing 2)
Mus musculus, UbiBrowser, known E3 ligase substrates

E3 family: RING

Substrates (1):
- Zswim2 (zinc finger SWIM-type containing 2): PMID 22199232
